Kinetic measurements of one enzymatic reaction (part 1 of 10)
Amycolatopsis methanolica: pyruvate kinase (EC 2.7.1.40), A0A076MW80. Source: Enzymes of glucose and methanol metabolism in the actinomycete Amycolatopsis methanolica (PMID 7961441).
  ADP + Phosphoenolpyruvate => ATP + Pyruvate; cofactor Mg2+; rate law Hill Cooperativity; pH 7.5, 37 °C; S_half(Phosphoenolpyruvate) 0.000172 ± 9e-06 M, concentration(ADP) 0.0025 M, concentration(Mg2+) 0.01 M, Hill coefficient(Phosphoenolpyruvate) 1.5 ± 0.1, concentration(Phosphoenolpyruvate) 0 to 0.0025 M
  ADP + Phosphoenolpyruvate => Pyruvate + ATP; cofactor Mg2+; rate law Hill Cooperativity; pH 8, 37 °C; concentration(Phosphoenolpyruvate) 0.0025 M, Hill coefficient(ADP) 1.1 ± 0.06, S_half(ADP) 0.000112 ± 7e-06 M, concentration(ADP) 0 to 0.0025 M, concentration(Mg2+) 0.01 M
  Phosphoenolpyruvate + ADP => ATP + Pyruvate; cofactor Mg2+; pH 8, 37 °C; Km(Mg2+) 0.002 ± 0.0002 M, concentration(Phosphoenolpyruvate) 0.0025 M, concentration(ADP) 0.0025 M, concentration(Mg2+) 0 to 0.01 M
Arabidopsis thaliana: pyruvate kinase (EC 2.7.1.40), PKP1 (Q9LIK0), PKP3 (Q93Z53), PKP1 (Q9LIK0). Source: A heteromeric plastidic pyruvate kinase complex involved in seed oil biosynthesis in Arabidopsis (PMID 17557808).
  Phosphoenolpyruvate + ADP => ATP + Pyruvate; tissue seed; rate law Hill Cooperativity; recombinant; pH 8, 25 °C; Hill coefficient(Phosphoenolpyruvate) 1.2, concentration(Phosphoenolpyruvate) 0 to 0.002 M, Vmax 0.0001267 ± 6.667e-06 katal g^-1, S_half(Phosphoenolpyruvate) 0.0001186 ± 1.15e-05 M, concentration(ADP) 0.001 M, kcat 5.3e+04 s^-1
  ADP + Phosphoenolpyruvate => Pyruvate + ATP; tissue seed; activated by 6-Phosphogluconate; rate law Activation; recombinant; pH 8, 25 °C; concentration(Phosphoenolpyruvate) 0.00015 M, Activation constant(6-Phosphogluconate) 2e-05 M, concentration(6-Phosphogluconate) 0 to 5e-05 M, concentration(ADP) 0.0003 M
  ADP + Phosphoenolpyruvate => ATP + Pyruvate; tissue seed; inhibited by L-Glutamate; concentration(L-Glutamate) 0 to 0.005 M, IC50(L-Glutamate) 0.0021 M, concentration(Phosphoenolpyruvate) 0.00015 M, concentration(ADP) 0.0003 M
  ADP + Phosphoenolpyruvate => ATP + Pyruvate; tissue seed; inhibited by Oxalate; concentration(ADP) 0.0003 M, IC50(Oxalate) 0.00021 M, concentration(Phosphoenolpyruvate) 0.00015 M, concentration(Oxalate) 0 to 0.0002 M
  Phosphoenolpyruvate + ADP => ATP + Pyruvate; tissue seed; rate law Hill Cooperativity; recombinant; pH 8, 25 °C; Hill coefficient(ADP) 1.2, S_half(ADP) 0.0003036 ± 2.78e-05 M, concentration(Phosphoenolpyruvate) 0.002 M, concentration(ADP) 0 to 0.001 M, Vmax 0.0001267 ± 6.667e-06 katal g^-1, kcat 5.3e+04 s^-1
Arabidopsis thaliana: pyruvate kinase (EC 2.7.1.40), PKP1 (Q9LIK0), PKP2 (Q9FLW9), PKP1 (Q9LIK0). Source: A heteromeric plastidic pyruvate kinase complex involved in seed oil biosynthesis in Arabidopsis (PMID 17557808).
  ADP + Phosphoenolpyruvate => ATP + Pyruvate; tissue seed; rate law Hill Cooperativity; recombinant; pH 8, 25 °C; concentration(Phosphoenolpyruvate) 0 to 0.002 M, S_half(Phosphoenolpyruvate) 7.51e-05 ± 7e-06 M, Hill coefficient(Phosphoenolpyruvate) 2, concentration(ADP) 0.001 M, Vmax 0.000225 ± 5e-06 katal g^-1, kcat 9.5e+04 s^-1
  Phosphoenolpyruvate + ADP => ATP + Pyruvate; tissue seed; inhibited by L-Glutamate; concentration(ADP) 0.00015 M, concentration(L-Glutamate) 0 to 0.005 M, IC50(L-Glutamate) 0.0062 M, concentration(Phosphoenolpyruvate) 0.0001 M
  Phosphoenolpyruvate + ADP => Pyruvate + ATP; tissue seed; inhibited by Oxalate; concentration(ADP) 0.00015 M, IC50(Oxalate) 0.00041 M, concentration(Oxalate) 0 to 0.0002 M, concentration(Phosphoenolpyruvate) 0.0001 M
  ADP + Phosphoenolpyruvate => ATP + Pyruvate; tissue seed; rate law Hill Cooperativity; recombinant; pH 8, 25 °C; Hill coefficient(ADP) 1.9, concentration(ADP) 0 to 0.001 M, Vmax 0.000225 ± 5e-06 katal g^-1, kcat 9.5e+04 s^-1, concentration(Phosphoenolpyruvate) 0.002 M, S_half(ADP) 0.0001139 ± 9.1e-06 M
Bos taurus: pyruvate kinase (EC 2.7.1.40). Source: Purification and properties of pyruvate kinase type M1 from bovine brain (PMID 2591636).
  ADP + Phosphoenolpyruvate => ATP + Pyruvate; tissue brain; inhibited by Phenylalanine; rate law Michaelis-Menten; pH 7.3, 25 °C; concentration(ADP) 0 to 0.0013 M, concentration(Phosphoenolpyruvate) 0 to 0.0006 M, concentration(Phenylalanine) 0 to 0.025 M, Km(Phosphoenolpyruvate) 4e-05 M, specific enz. activity 0.003622 katal g^-1, Km(ADP) 0.0003 M, Ki(Phenylalanine) 0.017 M
Bos taurus: pyruvate kinase (EC 2.7.1.40), PKM (B3IVN4). Source: Bovine pyruvate kinases. II. Purification of the liver isozyme and its hybridization with skeletal muscle pyruvate kinase (PMID 4743507).
  ADP + Phosphoenolpyruvate => Pyruvate + ATP; tissue skeletal muscle; activated by Fructose 1,6-bisphosphate; rate law Michaelis-Menten; pH 7.5, 25 °C; Km(Phosphoenolpyruvate) 4e-05 M, concentration(Phosphoenolpyruvate) 0 to 0.005 M, concentration(Fructose 1,6-bisphosphate) 0.001 M, concentration(ADP) 0.002 M
  ADP + Phosphoenolpyruvate => ATP + Pyruvate; tissue skeletal muscle; rate law Michaelis-Menten; pH 7.5, 25 °C; Km(Phosphoenolpyruvate) 4e-05 M, concentration(ADP) 0.002 M, concentration(Phosphoenolpyruvate) 0 to 0.005 M
Bos taurus: pyruvate kinase (EC 2.7.1.40), PKLR (Q1JPG7). Source: Bovine pyruvate kinases. II. Purification of the liver isozyme and its hybridization with skeletal muscle pyruvate kinase (PMID 4743507).
  ADP + Phosphoenolpyruvate => Pyruvate + ATP; tissue liver; activated by Fructose 1,6-bisphosphate; rate law Hill Cooperativity; pH 7.5, 25 °C; concentration(ADP) 0.002 M, S_half(Phosphoenolpyruvate) 8e-05 M, concentration(Fructose 1,6-bisphosphate) 0.001 M, Vmax 0.001057 mol s^-1 g^-1, Hill coefficient(Phosphoenolpyruvate) 1.2, concentration(Phosphoenolpyruvate) 0 to 0.005 M
  ADP + Phosphoenolpyruvate => ATP + Pyruvate; tissue liver; rate law Hill Cooperativity; pH 7.5, 25 °C; S_half(Phosphoenolpyruvate) 0.0005 M, concentration(Phosphoenolpyruvate) 0 to 0.005 M, concentration(ADP) 0.002 M, Vmax 0.001057 mol s^-1 g^-1, Hill coefficient(Phosphoenolpyruvate) 2.5
Brassica napus: pyruvate kinase (EC 2.7.1.40). Source: Purification and characterization of cytosolic pyruvate kinase from Brassica napus (rapeseed) suspension cell cultures: implications for the integration of glycolysis with nitrogen assimilation (PMID 10880971).
  ADP + Phosphoenolpyruvate => ATP + Pyruvate; tissue cell suspension culture; cofactor K+, Mg2+; rate law Hyperbolic; pH 6.8, 24 °C; Km(Phosphoenolpyruvate) 0.00012 M, Vmax/Km(ADP) 11.33 l g^-1 s^-1, Km(ADP) 7.5e-05 M, concentration(Mg2+) 0.01 M, concentration(Phosphoenolpyruvate) 0.002 M, Vmax 0.00085 mol s^-1 g^-1, concentration(K+) 0.05 M, Km(K+) 0.00021 M, Km(Mg2+) 0.00048 M, Vmax/Km(Phosphoenolpyruvate) 7.083 l g^-1 s^-1, concentration(ADP) 0.001 M
  Phosphoenolpyruvate + ADP => ATP + Pyruvate; tissue cell suspension culture; cofactor K+, Mg2+; rate law Hyperbolic; pH 7.4, 24 °C; concentration(ADP) 0.001 M, Km(K+) 0.00036 M, Vmax 0.0007167 mol s^-1 g^-1, Km(Mg2+) 0.00022 M, Km(Phosphoenolpyruvate) 7.8e-05 M, concentration(Mg2+) 0.01 M, concentration(K+) 0.05 M, concentration(Phosphoenolpyruvate) 0.002 M, Vmax/Km(Phosphoenolpyruvate) 9.183 l g^-1 s^-1
  ADP + Phosphoenolpyruvate => ATP + Pyruvate; tissue cell suspension culture; activated by L-Aspartate; cofactor K+, Mg2+; rate law Activation; pH 6.8, 24 °C; Vmax 0.001183 mol s^-1 g^-1, concentration(K+) 0.05 M, Vmax/Km(Phosphoenolpyruvate) 12.18 l g^-1 s^-1, concentration(Phosphoenolpyruvate) 0.002 M, concentration(L-Aspartate) 0.01 M, Km(Phosphoenolpyruvate) 9.7e-05 M, concentration(Mg2+) 0.01 M, concentration(ADP) 0.001 M
  ADP + Phosphoenolpyruvate => Pyruvate + ATP; tissue cell suspension culture; activated by L-Aspartate; cofactor K+, Mg2+; rate law Activation; pH 7.4, 24 °C; concentration(Mg2+) 0.01 M, Km(Phosphoenolpyruvate) 7.4e-05 M, concentration(Phosphoenolpyruvate) 0.002 M, concentration(ADP) 0.001 M, Vmax 0.001 mol s^-1 g^-1, Vmax/Km(Phosphoenolpyruvate) 13.5 l g^-1 s^-1, concentration(L-Aspartate) 0.01 M, concentration(K+) 0.05 M
  Phosphoenolpyruvate + ADP => ATP + Pyruvate; tissue cell suspension culture; inhibited by L-Glutamate; cofactor Mg2+, K+; rate law Inhibition; pH 6.8, 24 °C; concentration(ADP) 0.001 M, Km(Phosphoenolpyruvate) 0.0002 M, concentration(Phosphoenolpyruvate) 0.002 M, concentration(L-Glutamate) 0.01 M, Vmax 0.0004767 mol s^-1 g^-1, concentration(K+) 0.05 M, Vmax/Km(Phosphoenolpyruvate) 2.383 l g^-1 s^-1, concentration(Mg2+) 0.01 M
  ADP + Phosphoenolpyruvate => Pyruvate + ATP; tissue cell suspension culture; inhibited by L-Glutamate; cofactor K+, Mg2+; rate law Inhibition; pH 7.4, 24 °C; concentration(ADP) 0.001 M, Vmax/Km(Phosphoenolpyruvate) 0.9167 l g^-1 s^-1, concentration(Mg2+) 0.01 M, concentration(Phosphoenolpyruvate) 0.002 M, concentration(K+) 0.05 M, concentration(L-Glutamate) 0.01 M, Km(Phosphoenolpyruvate) 0.00028 M, Vmax 0.0002567 mol s^-1 g^-1
  ADP + Phosphoenolpyruvate => ATP + Pyruvate; tissue cell suspension culture; inhibited by Quercetin; cofactor K+, Mg2+; rate law Inhibition; pH 6.8, 24 °C; concentration(K+) 0.05 M, Vmax 0.0003733 mol s^-1 g^-1, concentration(Quercetin) 0.00015 M, Km(Phosphoenolpyruvate) 0.00033 M, concentration(Mg2+) 0.01 M, concentration(ADP) 0.001 M, concentration(Phosphoenolpyruvate) 0.002 M, Vmax/Km(Phosphoenolpyruvate) 1.25 l g^-1 s^-1
  Phosphoenolpyruvate + ADP => Pyruvate + ATP; tissue cell suspension culture; inhibited by L-Glutamate; cofactor Mg2+, K+; concentration(Phosphoenolpyruvate) 0.0001 M, IC50(L-Glutamate) 0.0042 M, concentration(Mg2+) 0.01 M, concentration(K+) 0.05 M, concentration(L-Glutamate) 0 to 0.04 M, concentration(ADP) 0.0001 M
  Phosphoenolpyruvate + ADP => ATP + Pyruvate; tissue cell suspension culture; activated by L-Aspartate; inhibited by L-Glutamate; cofactor Mg2+, K+; concentration(ADP) 0.0001 M, concentration(Phosphoenolpyruvate) 0.0001 M, concentration(K+) 0.05 M, concentration(Mg2+) 0.01 M, concentration(L-Aspartate) 0.0003 M, IC50(L-Glutamate) 0.006 M, concentration(L-Glutamate) 0 to 0.04 M
  Phosphoenolpyruvate + ADP => ATP + Pyruvate; tissue cell suspension culture; activated by L-Aspartate; inhibited by L-Glutamate; cofactor Mg2+, K+; concentration(Phosphoenolpyruvate) 0.0001 M, concentration(K+) 0.05 M, concentration(ADP) 0.0001 M, concentration(L-Glutamate) 0 to 0.04 M, IC50(L-Glutamate) 0.0168 M, concentration(Mg2+) 0.01 M, concentration(L-Aspartate) 0.0006 M
  ADP + Phosphoenolpyruvate => Pyruvate + ATP; tissue cell suspension culture; activated by L-Aspartate; inhibited by L-Glutamate; cofactor Mg2+, K+; concentration(L-Glutamate) 0 to 0.04 M, concentration(K+) 0.05 M, concentration(Mg2+) 0.01 M, concentration(Phosphoenolpyruvate) 0.0001 M, concentration(ADP) 0.0001 M, IC50(L-Glutamate) 0.0224 M, concentration(L-Aspartate) 0.0009 M
  ADP + Phosphoenolpyruvate => Pyruvate + ATP; tissue cell suspension culture; inhibited by Oxalate; cofactor Mg2+, K+; concentration(Phosphoenolpyruvate) 0.0001 M, concentration(ADP) 0.0001 M, concentration(K+) 0.05 M, IC50(Oxalate) 0.00052 M, concentration(Mg2+) 0.01 M
  ADP + Phosphoenolpyruvate => ATP + Pyruvate; tissue cell suspension culture; inhibited by Rutin; cofactor Mg2+, K+; concentration(K+) 0.05 M, concentration(Mg2+) 0.01 M, concentration(ADP) 0.0001 M, IC50(Rutin) 7e-05 M, concentration(Phosphoenolpyruvate) 0.0001 M
  Phosphoenolpyruvate + ADP => ATP + Pyruvate; tissue cell suspension culture; inhibited by Quercetin; cofactor Mg2+, K+; concentration(ADP) 0.0001 M, IC50(Quercetin) 0.0001 M, concentration(K+) 0.05 M, concentration(Phosphoenolpyruvate) 0.0001 M, concentration(Mg2+) 0.01 M
  Phosphoenolpyruvate + ADP => ATP + Pyruvate; tissue cell suspension culture; cofactor Mg2+, K+; concentration(Mg2+) 0.01 M, concentration(K+) 0.05 M, IC50(ATP) 0.012 M, concentration(ADP) 0.0001 M, concentration(Phosphoenolpyruvate) 0.0001 M
  ADP + Phosphoenolpyruvate => Pyruvate + ATP; tissue cell suspension culture; activated by L-Aspartate; cofactor K+, Mg2+; rate law Activation; pH 6.8, 24 °C; concentration(K+) 0.05 M, Activation constant(L-Aspartate) 0.0003 M, concentration(Phosphoenolpyruvate) 0.0001 M, concentration(Mg2+) 0.01 M, concentration(L-Aspartate) 0 to 0.16 M, concentration(ADP) 0.0001 M
  ADP + Phosphoenolpyruvate => ATP + Pyruvate; tissue cell suspension culture; activated by L-Aspartate; inhibited by L-Glutamate; cofactor K+, Mg2+; rate law Activation; pH 6.8, 24 °C; Activation constant(L-Aspartate) 0.0012 M, concentration(Phosphoenolpyruvate) 0.0001 M, concentration(L-Aspartate) 0 to 0.16 M, concentration(L-Glutamate) 0.005 M, concentration(K+) 0.05 M, concentration(Mg2+) 0.01 M, concentration(ADP) 0.0001 M
  Phosphoenolpyruvate + ADP => ATP + Pyruvate; tissue cell suspension culture; activated by L-Aspartate; inhibited by L-Glutamate; cofactor K+, Mg2+; rate law Activation; pH 6.8, 24 °C; concentration(Mg2+) 0.01 M, concentration(ADP) 0.0001 M, concentration(L-Aspartate) 0 to 0.16 M, Activation constant(L-Aspartate) 0.0031 M, concentration(K+) 0.05 M, concentration(Phosphoenolpyruvate) 0.0001 M, concentration(L-Glutamate) 0.02 M
Brassica napus: pyruvate kinase (EC 2.7.1.40). Source: Molecular and regulatory properties of leucoplast pyruvate kinase from Brassica napus (rapeseed) suspension cells (PMID 11913971).
  ADP + Phosphoenolpyruvate => Pyruvate + ATP; tissue cell culture; cofactor Mg2+, K+; concentration(K+) 0.05 M, concentration(Phosphoenolpyruvate) 0.002 M, specific enz. activity 0.0004667 mol s^-1 g^-1, concentration(Mg2+) 0.015 M, concentration(ADP) 0.001 M
  ADP + Phosphoenolpyruvate => ATP + Pyruvate; tissue cell culture; cofactor K+, Mg2+; rate law Michaelis-Menten; pH 8, 24 °C; concentration(Mg2+) 0.015 M, concentration(ADP) 0.001 M, concentration(K+) 0.05 M, Km(Phosphoenolpyruvate) 5.2e-05 M, Vmax 0.0004917 mol s^-1 g^-1
  Phosphoenolpyruvate + ADP => ATP + Pyruvate; tissue cell culture; activated by 6-Phosphogluconate; cofactor Mg2+, K+; pH 8, 24 °C; concentration(Mg2+) 0.015 M, concentration(K+) 0.05 M, Km(ADP) 7.3e-05 M, concentration(6-Phosphogluconate) 0.0005 M, Vmax 0.0006633 mol s^-1 g^-1, Km(Phosphoenolpyruvate) 2.9e-05 M
  ADP + Phosphoenolpyruvate => ATP + Pyruvate; tissue cell culture; inhibited by 2-Oxoglutarate; cofactor K+, Mg2+; pH 8, 24 °C; Km(Phosphoenolpyruvate) 0.00024 M, Vmax 0.0003467 mol s^-1 g^-1, Km(ADP) 0.00015 M, concentration(Mg2+) 0.015 M, concentration(K+) 0.05 M, concentration(2-Oxoglutarate) 0.008 M
  Phosphoenolpyruvate + ADP => ATP + Pyruvate; tissue cell culture; inhibited by 2-Oxoglutarate; cofactor Mg2+, K+; rate law Mixed inhibition; pH 8, 24 °C; IC50(2-Oxoglutarate) 0.0083 M, concentration(K+) 0.05 M, concentration(ADP) 0.00015 M, concentration(Mg2+) 0.015 M, concentration(Phosphoenolpyruvate) 6e-05 M, Hill coefficient(2-Oxoglutarate) 2
  ADP + Phosphoenolpyruvate => ATP + Pyruvate; tissue cell culture; inhibited by Oxalate; cofactor Mg2+, K+; concentration(K+) 0.05 M, concentration(Mg2+) 0.015 M, IC50(Oxalate) 0.00023 M, concentration(ADP) 0.00015 M, concentration(Phosphoenolpyruvate) 6e-05 M
  ADP + Phosphoenolpyruvate => ATP + Pyruvate; tissue cell culture; activated by 6-Phosphogluconate; cofactor K+, Mg2+; rate law Activation; pH 8, 24 °C; concentration(Mg2+) 0.015 M, Activation constant(6-Phosphogluconate) 0.00012 M, concentration(Phosphoenolpyruvate) 6e-05 M, concentration(ADP) 0.00015 M, concentration(K+) 0.05 M
  Phosphoenolpyruvate + ADP => Pyruvate + ATP; tissue cell culture; cofactor K+, Mg2+; rate law Michaelis-Menten; pH 8, 24 °C; concentration(Mg2+) 0.015 M, concentration(Phosphoenolpyruvate) 0.002 M, concentration(K+) 0.05 M, Vmax 0.0004917 mol s^-1 g^-1, Km(ADP) 0.00014 M
  Phosphoenolpyruvate + ADP => ATP + Pyruvate; tissue cell culture; cofactor Mg2+, K+; rate law Hill Cooperativity; pH 8, 24 °C; concentration(ADP) 0.001 M, Hill coefficient(Mg2+) 1.6, concentration(Phosphoenolpyruvate) 0.002 M, Vmax 0.0004917 mol s^-1 g^-1, S_half(Mg2+) 0.00067 M, concentration(K+) 0.05 M
  Phosphoenolpyruvate + ADP => Pyruvate + ATP; tissue cell culture; cofactor K+, Mg2+; rate law Michaelis-Menten; pH 8, 24 °C; concentration(Mg2+) 0.015 M, concentration(ADP) 0.001 M, concentration(Phosphoenolpyruvate) 0.002 M, Km(K+) 0.0026 M, Vmax 0.0004917 mol s^-1 g^-1
  Phosphoenolpyruvate + ADP => ATP + Pyruvate; tissue cell culture; inhibited by Citrate; cofactor Mg2+, K+; concentration(Phosphoenolpyruvate) 6e-05 M, concentration(ADP) 0.00015 M, concentration(Mg2+) 0.015 M, IC50(Citrate) 0.0184 M, concentration(K+) 0.05 M
Canis familiaris: pyruvate kinase (EC 2.7.1.40). Source: Metabolic activity of the Sticker's lymphosarcoma (PMID 3595982).
  Phosphoenolpyruvate + ADP => Pyruvate + ATP; tissue Sticker tumor lymphocyte; cofactor Mg2+; pH 7.4; concentration(Phosphoenolpyruvate) 0 to 0.001 M, Km(Phosphoenolpyruvate) 0.00026 M, concentration(ADP) 0.001 M, concentration(Mg2+) 0.008 M
  Phosphoenolpyruvate + ADP => ATP + Pyruvate; tissue Sticker tumor lymphocyte; activated by Fructose 1,6-bisphosphate; cofactor Mg2+; pH 7.4; Km(Phosphoenolpyruvate) 0.00039 M, concentration(ADP) 0.001 M, concentration(Fructose 1,6-bisphosphate) 0.001 M, concentration(Mg2+) 0.008 M, concentration(Phosphoenolpyruvate) 0 to 0.001 M
  Phosphoenolpyruvate + ADP => Pyruvate + ATP; tissue peripheral blood lymphocyte; cofactor Mg2+; pH 7.4; concentration(ADP) 0.001 M, concentration(Phosphoenolpyruvate) 0 to 0.001 M, concentration(Mg2+) 0.008 M, Km(Phosphoenolpyruvate) 0.000526 M
  ADP + Phosphoenolpyruvate => ATP + Pyruvate; tissue peripheral blood lymphocyte; cofactor Mg2+; pH 7.4; concentration(Phosphoenolpyruvate) 0 to 0.001 M, concentration(ADP) 0.001 M, concentration(Mg2+) 0.008 M, Km(Phosphoenolpyruvate) 0.000699 M
  ADP + Phosphoenolpyruvate => ATP + Pyruvate; tissue Sticker tumor lymphocyte; cofactor Mg2+; pH 7.4; Km(ADP) 0.00042 M, concentration(Mg2+) 0.008 M, concentration(ADP) 0 to 0.001 M, concentration(Phosphoenolpyruvate) 0.001 M
  Phosphoenolpyruvate + ADP => ATP + Pyruvate; tissue Sticker tumor lymphocyte; activated by Fructose 1,6-bisphosphate; cofactor Mg2+; pH 7.4; concentration(Phosphoenolpyruvate) 0.001 M, concentration(ADP) 0 to 0.001 M, Km(ADP) 0.000625 M, concentration(Fructose 1,6-bisphosphate) 0.001 M, concentration(Mg2+) 0.008 M
  Phosphoenolpyruvate + ADP => Pyruvate + ATP; tissue peripheral blood lymphocyte; cofactor Mg2+; pH 7.4; Km(ADP) 0.000268 M, concentration(ADP) 0 to 0.001 M, concentration(Phosphoenolpyruvate) 0.001 M, concentration(Mg2+) 0.008 M
  Phosphoenolpyruvate + ADP => Pyruvate + ATP; tissue peripheral blood lymphocyte; cofactor Mg2+; pH 7.4; Km(ADP) 0.000175 M, concentration(Phosphoenolpyruvate) 0.001 M, concentration(Mg2+) 0.008 M, concentration(ADP) 0 to 0.001 M
  ADP + Phosphoenolpyruvate => ATP + Pyruvate; tissue Sticker tumor lymphocyte; cofactor Mg2+; rate law Michaelis-Menten; pH 7.4; Km(Mg2+) 0.0074 M, concentration(Mg2+) 0.001 to 0.01 M, concentration(ADP) 0.001 M, concentration(unknown compound) 1.842 mg/ml, concentration(Phosphoenolpyruvate) 0.001 M
  ADP + Phosphoenolpyruvate => ATP + Pyruvate; tissue Sticker tumor lymphocyte; activated by Fructose 1,6-bisphosphate; cofactor Mg2+; rate law Michaelis-Menten; pH 7.4; concentration(Phosphoenolpyruvate) 0.001 M, concentration(ADP) 0.001 M, Km(Mg2+) 0.01333 M, concentration(unknown compound) 1.842 mg/ml, concentration(Fructose 1,6-bisphosphate) 0.001 M, concentration(Mg2+) 0.001 to 0.01 M
  Phosphoenolpyruvate + ADP => Pyruvate + ATP; tissue Sticker tumor lymphocyte; cofactor Mg2+; pH 7.4; concentration(ADP) 0.001 M, Km(Mg2+) 0.0008 M, concentration(Mg2+) 0.001 to 0.01 M, concentration(Phosphoenolpyruvate) 0.001 M
  Phosphoenolpyruvate + ADP => Pyruvate + ATP; tissue peripheral blood lymphocyte; cofactor Mg2+; pH 7.4; Km(Mg2+) 0.00111 M, concentration(Mg2+) 0.001 to 0.01 M, concentration(ADP) 0.001 M, concentration(Phosphoenolpyruvate) 0.001 M
Chlamydia trachomatis: pyruvate kinase (EC 2.7.1.40).
  Phosphoenolpyruvate + ADP => ATP + Pyruvate; rate law Michaelis-Menten; recombinant; pH 7.3, 25 °C; concentration(Phosphoenolpyruvate) 0.01 M, Vmax 0.000965 ± 1.833e-05 mol s^-1 g^-1, Km(ADP) 0.0006 ± 0.0001 M, concentration(ADP) 0 to 0.002 M
  ADP + Phosphoenolpyruvate => ATP + Pyruvate; rate law Hill Cooperativity; recombinant; pH 7.3, 25 °C; S_half(Phosphoenolpyruvate) 0.0055 ± 0.0001 M, Hill coefficient(Phosphoenolpyruvate) 2.8 ± 0.5, concentration(ADP) 0.002 M, concentration(ATP) 0.0001 M, Vmax 0.0005883 ± 2.833e-05 mol s^-1 g^-1
  ADP + Phosphoenolpyruvate => ATP + Pyruvate; rate law Hill Cooperativity; recombinant; pH 7.3, 25 °C; concentration(Glucose 6-phosphate) 0.001 M, S_half(Phosphoenolpyruvate) 0.0025 ± 0.0001 M, concentration(Phosphoenolpyruvate) 0 to 0.01 M, concentration(ADP) 0.002 M, Hill coefficient(Phosphoenolpyruvate) 1.9 ± 0.2, Vmax 0.000765 ± 2.667e-05 mol s^-1 g^-1
  Phosphoenolpyruvate + ADP => Pyruvate + ATP; rate law Michaelis-Menten; recombinant; pH 7.3, 25 °C; Km(ADP) 0.00078 ± 5e-05 M, concentration(Phosphoenolpyruvate) 0.01 M, Vmax 0.0009183 ± 2.333e-05 mol s^-1 g^-1, concentration(AMP) 0.001 M
Chlamydia trachomatis: pyruvate kinase (EC 2.7.1.40), pyk (B0B7Q0). Source: Pyruvate kinase from Chlamydia trachomatis is activated by fructose-2,6-bisphosphate (PMID 11994161).
  Phosphoenolpyruvate + ADP => ATP + Pyruvate; rate law Hill Cooperativity; recombinant; pH 7.3, 25 °C; concentration(Phosphoenolpyruvate) 0 to 0.01 M, concentration(ADP) 0.002 M, S_half(Phosphoenolpyruvate) 0.0031 ± 0.0001 M, Hill coefficient(Phosphoenolpyruvate) 2.7 ± 0.2, Vmax 0.0008033 ± 1.833e-05 mol s^-1 g^-1
  Phosphoenolpyruvate + ADP => ATP + Pyruvate; activated by Ribose 5-phosphate; rate law Hill Cooperativity; recombinant; pH 7.3, 25 °C; S_half(Phosphoenolpyruvate) 0.0024 ± 0.0002 M, concentration(Ribose 5-phosphate) 0.001 M, concentration(ADP) 0.002 M, Hill coefficient(Phosphoenolpyruvate) 1.7 ± 0.2, concentration(Phosphoenolpyruvate) 0 to 0.01 M, Vmax 0.000885 ± 3.167e-05 mol s^-1 g^-1
  ADP + Phosphoenolpyruvate => ATP + Pyruvate; rate law Michaelis-Menten; recombinant; pH 7.3, 25 °C; Km(ADP) 0.00063 ± 1e-05 M, Vmax 0.000965 ± 1.667e-05 mol s^-1 g^-1, Hill coefficient(ADP) 1 ± 0.03, concentration(Phosphoenolpyruvate) 0.01 M
  Phosphoenolpyruvate + ADP => ATP + Pyruvate; activated by Fructose 2,6-bisphosphate; rate law Michaelis-Menten; recombinant; pH 7.3, 25 °C; concentration(Phosphoenolpyruvate) 0.01 M, Km(ADP) 0.00053 ± 1e-05 M, Vmax 0.000965 ± 1.333e-05 mol s^-1 g^-1, Hill coefficient(ADP) 0.9 ± 0.06, concentration(Fructose 2,6-bisphosphate) 0.001 M
  ADP + Phosphoenolpyruvate => ATP + Pyruvate; rate law Michaelis-Menten; recombinant; pH 7.3, 25 °C; concentration(Phosphoenolpyruvate) 0.01 M, Km(ADP) 0.00091 ± 0.00014 M, concentration(ATP) 0.0005 M, Vmax 0.000965 ± 4.667e-05 mol s^-1 g^-1
  ADP + Phosphoenolpyruvate => Pyruvate + ATP; inhibited by GTP; rate law Michaelis-Menten; recombinant; pH 7.3, 25 °C; Km(ADP) 0.00079 ± 5e-05 M, concentration(GTP) 0.0005 M, Vmax 0.0008533 ± 2.167e-05 mol s^-1 g^-1, concentration(Phosphoenolpyruvate) 0.01 M
  Phosphoenolpyruvate + ADP => ATP + Pyruvate; inhibited by GTP; rate law Hill Cooperativity; recombinant; pH 7.3, 25 °C; Hill coefficient(Phosphoenolpyruvate) 2.9 ± 0.3, concentration(GTP) 0.0001 M, S_half(Phosphoenolpyruvate) 0.0045 ± 0.0001 M, concentration(ADP) 0.002 M, Vmax 0.0007033 ± 2e-05 mol s^-1 g^-1
  Phosphoenolpyruvate + ADP => ATP + Pyruvate; activated by Glucose 1-phosphate; rate law Hill Cooperativity; recombinant; pH 7.3, 25 °C; S_half(Phosphoenolpyruvate) 0.0027 ± 0.0001 M, concentration(ADP) 0.002 M, concentration(Phosphoenolpyruvate) 0 to 0.01 M, Vmax 0.000785 ± 1.5e-05 mol s^-1 g^-1, concentration(Glucose 1-phosphate) 0.001 M, Hill coefficient(Phosphoenolpyruvate) 2 ± 0.1
  ADP + Phosphoenolpyruvate => ATP + Pyruvate; activated by Fructose 1-phosphate; rate law Hill Cooperativity; recombinant; pH 7.3, 25 °C; Hill coefficient(Phosphoenolpyruvate) 2.2 ± 0.1, concentration(ADP) 0.002 M, concentration(Phosphoenolpyruvate) 0 to 0.01 M, concentration(Fructose 1-phosphate) 0.001 M, S_half(Phosphoenolpyruvate) 0.0024 ± 0.0001 M, Vmax 0.000775 ± 8.333e-06 mol s^-1 g^-1
  Phosphoenolpyruvate + ADP => ATP + Pyruvate; activated by Fructose 2,6-bisphosphate; rate law Hill Cooperativity; recombinant; pH 7.3, 25 °C; concentration(Fructose 2,6-bisphosphate) 0.001 M, Vmax 0.001118 ± 2.167e-05 mol s^-1 g^-1, S_half(Phosphoenolpyruvate) 0.0002 ± 5e-05 M, Hill coefficient(Phosphoenolpyruvate) 0.9 ± 0.2, concentration(Phosphoenolpyruvate) 0 to 0.01 M, concentration(ADP) 0.002 M
  Phosphoenolpyruvate + ADP => Pyruvate + ATP; activated by Fructose 6-phosphate; rate law Hill Cooperativity; recombinant; pH 7.3, 25 °C; concentration(Phosphoenolpyruvate) 0 to 0.01 M, concentration(ADP) 0.002 M, S_half(Phosphoenolpyruvate) 0.0024 ± 0.0001 M, Vmax 0.0007483 ± 8.333e-06 mol s^-1 g^-1, concentration(Fructose 6-phosphate) 0.001 M, Hill coefficient(Phosphoenolpyruvate) 2.4 ± 0.1
  ADP + Phosphoenolpyruvate => ATP + Pyruvate; rate law Michaelis-Menten; recombinant; pH 7.3, 25 °C; Hill coefficient(ADP) 1.8 ± 0.68, concentration(Phosphoenolpyruvate) 0.001 M, Km(ADP) 0.00051 ± 5e-05 M, Vmax 0.0003233 ± 3.5e-05 mol s^-1 g^-1
  Phosphoenolpyruvate + ADP => Pyruvate + ATP; activated by Fructose 2,6-bisphosphate; rate law Michaelis-Menten; recombinant; pH 7.3, 25 °C; Km(ADP) 0.00048 ± 1e-05 M, Vmax 0.0008767 ± 7e-05 mol s^-1 g^-1, concentration(Fructose 2,6-bisphosphate) 0.001 M, concentration(Phosphoenolpyruvate) 0.001 M, Hill coefficient(ADP) 1
  ADP + Phosphoenolpyruvate => Pyruvate + ATP; rate law Michaelis-Menten; recombinant; pH 7.3, 25 °C; Vmax 0.000925 ± 4.167e-05 mol s^-1 g^-1, concentration(Phosphoenolpyruvate) 0.01 M, Km(ADP) 0.00066 ± 0.00011 M
  ADP + Phosphoenolpyruvate => ATP + Pyruvate; rate law Michaelis-Menten; recombinant; pH 7.3, 25 °C; concentration(ATP) 0.001 M, concentration(Phosphoenolpyruvate) 0.01 M, Km(ADP) 0.0011 ± 0.0001 M, Vmax 0.0008233 ± 2.5e-05 mol s^-1 g^-1
  Phosphoenolpyruvate + ADP => ATP + Pyruvate; rate law Michaelis-Menten; recombinant; pH 7.3, 25 °C; Km(ADP) 0.0065 ± 0.0012 M, concentration(ATP) 0.003 M, concentration(Phosphoenolpyruvate) 0.01 M, Vmax 0.0008417 ± 5.167e-05 mol s^-1 g^-1
  Phosphoenolpyruvate + ADP => ATP + Pyruvate; inhibited by GTP; rate law Michaelis-Menten; recombinant; pH 7.3, 25 °C; Vmax 0.00083 ± 2.333e-05 mol s^-1 g^-1, Km(ADP) 0.00083 ± 7e-05 M, concentration(GTP) 0.001 M, concentration(Phosphoenolpyruvate) 0.01 M
  ADP + Phosphoenolpyruvate => Pyruvate + ATP; inhibited by GTP; rate law Michaelis-Menten; recombinant; pH 7.3, 25 °C; Vmax 0.0008533 ± 2e-05 mol s^-1 g^-1, concentration(Phosphoenolpyruvate) 0.01 M, concentration(GTP) 0.002 M, Km(ADP) 0.0012 ± 4e-05 M
  ADP + Phosphoenolpyruvate => Pyruvate + ATP; inhibited by AMP; rate law Michaelis-Menten; recombinant; pH 7.3, 25 °C; Vmax 0.0009117 ± 2e-05 mol s^-1 g^-1, concentration(Phosphoenolpyruvate) 0.01 M, Km(ADP) 0.00073 ± 8e-05 M, concentration(AMP) 0.0005 M
  ADP + Phosphoenolpyruvate => Pyruvate + ATP; inhibited by AMP; rate law Michaelis-Menten; recombinant; pH 7.3, 25 °C; concentration(AMP) 0.002 M, concentration(Phosphoenolpyruvate) 0.01 M, Vmax 0.00094 ± 1.833e-05 mol s^-1 g^-1, Km(ADP) 0.0012 ± 4e-05 M
  Phosphoenolpyruvate + ADP => Pyruvate + ATP; inhibited by AMP; rate law Michaelis-Menten; recombinant; pH 7.3, 25 °C; concentration(Phosphoenolpyruvate) 0.01 M, Km(ADP) 0.0015 ± 6e-05 M, Vmax 0.0007917 ± 1.833e-05 mol s^-1 g^-1, concentration(AMP) 0.003 M
  ADP + Phosphoenolpyruvate => ATP + Pyruvate; rate law Hill Cooperativity; recombinant; pH 7.3, 25 °C; concentration(ADP) 0.002 M, S_half(Phosphoenolpyruvate) 0.011 ± 0.0001 M, Vmax 0.0004183 ± 1e-05 mol s^-1 g^-1, Hill coefficient(Phosphoenolpyruvate) 2.4 ± 0.2, concentration(ATP) 0.001 M
  Phosphoenolpyruvate + ADP => Pyruvate + ATP; inhibited by GTP; rate law Hill Cooperativity; recombinant; pH 7.3, 25 °C; concentration(GTP) 0.001 M, Vmax 0.00053 ± 2.5e-05 mol s^-1 g^-1, S_half(Phosphoenolpyruvate) 0.0071 ± 0.0001 M, Hill coefficient(Phosphoenolpyruvate) 4.2 ± 0.8, concentration(ADP) 0.002 M
  ADP + Phosphoenolpyruvate => ATP + Pyruvate; inhibited by AMP; rate law Hill Cooperativity; recombinant; pH 7.3, 25 °C; S_half(Phosphoenolpyruvate) 0.0064 ± 0.0002 M, concentration(ADP) 0.002 M, Hill coefficient(Phosphoenolpyruvate) 2.5 ± 0.3, concentration(AMP) 0.001 M, Vmax 0.0005517 ± 1.833e-05 mol s^-1 g^-1
  Phosphoenolpyruvate + ADP => ATP + Pyruvate; rate law Hill Cooperativity; recombinant; pH 7.3, 25 °C; Vmax 0.0007333 ± 1.833e-05 mol s^-1 g^-1, Hill coefficient(Phosphoenolpyruvate) 2.7 ± 0.3, concentration(ADP) 0.002 M, S_half(Phosphoenolpyruvate) 0.0029 ± 0.0001 M
  Phosphoenolpyruvate + ADP => Pyruvate + ATP; activated by Fructose 2,6-bisphosphate; rate law Hill Cooperativity; recombinant; pH 7.3, 25 °C; concentration(ADP) 0.002 M, S_half(Fructose 2,6-bisphosphate) 9e-06 ± 1.1e-06 M, concentration(Phosphoenolpyruvate) 0.001 M, Hill coefficient(Fructose 2,6-bisphosphate) 0.82 ± 0.05
  Phosphoenolpyruvate + ADP => ATP + Pyruvate; rate law Competitive product inhibition; recombinant; pH 7.3, 25 °C; concentration(Phosphoenolpyruvate) 0.01 M, concentration(ADP) 0 to 0.002 M, Ki(ATP) 0.00075 M, concentration(ATP) 0 to 0.003 M
  Phosphoenolpyruvate + ADP => Pyruvate + ATP; inhibited by GTP; rate law Competitive inhibition; recombinant; pH 7.3, 25 °C; concentration(Phosphoenolpyruvate) 0.01 M, concentration(ADP) 0 to 0.002 M, Ki(GTP) 0.00085 M
  Phosphoenolpyruvate + ADP => Pyruvate + ATP; inhibited by AMP; rate law Competitive inhibition; recombinant; pH 7.3, 25 °C; concentration(Phosphoenolpyruvate) 0.01 M, Ki(AMP) 0.0009 M, concentration(ADP) 0 to 0.002 M
Columba livia: pyruvate kinase (EC 2.7.1.40).
  ADP + Phosphoenolpyruvate => ATP + Pyruvate; rate law Hill Cooperativity; pH 7.4; concentration(Phosphoenolpyruvate) 0 to 0.002 M, S_half(Phosphoenolpyruvate) 0.00033 M, concentration(ADP) 0.001 M, Hill coefficient(Phosphoenolpyruvate) 2.04, Vmax 6.167e-07 katal g^-1
  ADP + Phosphoenolpyruvate => Pyruvate + ATP; rate law Michaelis-Menten; pH 7.4; Km(Phosphoenolpyruvate) 0.00046 M, concentration(ADP) 0.001 M, concentration(Phosphoenolpyruvate) 0 to 0.004 M, Vmax 0.01359 katal g^-1
  Phosphoenolpyruvate + ADP => ATP + Pyruvate; rate law Michaelis-Menten; pH 7.4; concentration(ADP) 0 to 0.005 M, specific enz. activity 6.167e-07 katal g^-1, Km(ADP) 0.0004 M, Vmax 0.01359 katal g^-1, concentration(Phosphoenolpyruvate) 0.004 M
  Phosphoenolpyruvate + ADP => Pyruvate + ATP; rate law Michaelis-Menten; pH 7.4; Km(Phosphoenolpyruvate) 0.00015 M, concentration(Fructose diphosphate) 0.0005 M, concentration(Phosphoenolpyruvate) 0 to 0.002 M, concentration(ADP) 0.001 M, Vmax 0.01359 katal g^-1
Coprinopsis lagopus: pyruvate kinase (EC 2.7.1.40). Source: Factors affecting the level and activity of pyruvate kinase from Coprinus lagopus sensu Buller (PMID 5093417).
  Phosphoenolpyruvate + ADP => ATP + Pyruvate; tissue mycelium; rate law Hill Cooperativity; pH 7.75, 35 °C; S_half(Phosphoenolpyruvate) 0.0006 M, concentration(ADP) 0.001 M, concentration(Phosphoenolpyruvate) 0 to 0.001 M, Hill coefficient(Phosphoenolpyruvate) 2 to 2.2
  ADP + Phosphoenolpyruvate => ATP + Pyruvate; tissue mycelium; activated by Fructose 1,6-bisphosphate; rate law Michaelis-Menten; pH 7.75, 35 °C; concentration(ADP) 0.001 M, Km(Phosphoenolpyruvate) 0.00015 M, concentration(Fructose 1,6-bisphosphate) 0.0005 M, concentration(Phosphoenolpyruvate) 0 to 0.001 M
  ADP + Phosphoenolpyruvate => ATP + Pyruvate; tissue mycelium; activated by Fructose 1,6-bisphosphate; rate law Michaelis-Menten; pH 7.75, 35 °C; concentration(Phosphoenolpyruvate) 0.00015 to 0.001 M, Km(ADP) 0.00016 M, concentration(ADP) 0 to 0.001 M
  Phosphoenolpyruvate + ADP => ATP + Pyruvate; tissue mycelium; rate law Product inhibition; pH 7.75, 35 °C; Hill coefficient(ATP) 2.1, concentration(Phosphoenolpyruvate) 0.00025 M, concentration(ADP) 0.001 M
  ADP + Phosphoenolpyruvate => Pyruvate + ATP; tissue mycelium; activated by Fructose 1,6-bisphosphate; rate law Product inhibition; pH 7.75, 35 °C; Hill coefficient(ATP) 2.8, concentration(ADP) 0.001 M, concentration(Phosphoenolpyruvate) 0.00025 M, concentration(Fructose 1,6-bisphosphate) 5e-05 M
Corynebacterium glutamicum: pyruvate kinase (EC 2.7.1.40), pyk (Q46078). Source: Structural and functional analysis of pyruvate kinase from Corynebacterium glutamicum (PMID 8074528).
  ADP + Phosphoenolpyruvate => Pyruvate + ATP; rate law Hill Cooperativity; pH 7.7, 22 °C; Hill coefficient(Phosphoenolpyruvate) 2, concentration(ADP) 0.002 M, S_half(Phosphoenolpyruvate) 0.0012 M, concentration(Phosphoenolpyruvate) 0 to 0.005 M, Vmax 0.009967 katal g^-1
  ADP + Phosphoenolpyruvate => ATP + Pyruvate; activated by AMP; rate law Hill Cooperativity; pH 7.7, 22 °C; concentration(Phosphoenolpyruvate) 0 to 0.005 M, Vmax 0.0117 katal g^-1, kcat 2540 s^-1, concentration(ADP) 0.002 M, concentration(AMP) 0.002 M, S_half(Phosphoenolpyruvate) 0.0004 M, Hill coefficient(Phosphoenolpyruvate) 1.1
  ADP + Phosphoenolpyruvate => ATP + Pyruvate; rate law Hill Cooperativity; pH 7.7, 22 °C; Hill coefficient(Phosphoenolpyruvate) 3.2, S_half(Phosphoenolpyruvate) 0.0028 M, concentration(ATP) 0.002 M, concentration(ADP) 0.002 M, Vmax 0.008117 katal g^-1, concentration(Phosphoenolpyruvate) 0 to 0.005 M
  ADP + Phosphoenolpyruvate => ATP + Pyruvate; rate law Michaelis-Menten; pH 7.7, 22 °C; Vmax 0.009967 katal g^-1, concentration(Phosphoenolpyruvate) 0.005 M, concentration(ADP) 0 to 0.002 M, Km(ADP) 7e-05 M
  Phosphoenolpyruvate + ADP => ATP + Pyruvate; activated by Mn2+; rate law Michaelis-Menten; pH 7.7, 22 °C; Vmax 0.009967 katal g^-1, Km(Mn2+) 0.0005 M, concentration(ADP) 0.002 M, concentration(Mn2+) 0 to 0.01 M, concentration(Phosphoenolpyruvate) 0.005 M
  ADP + Phosphoenolpyruvate => ATP + Pyruvate; activated by Co2+; rate law Michaelis-Menten; pH 7.7, 22 °C; Km(Co2+) 0.0018 M, concentration(Phosphoenolpyruvate) 0.005 M, concentration(ADP) 0.002 M
  Phosphoenolpyruvate + ADP => ATP + Pyruvate; inhibited by Phosphate; rate law Inhibition; pH 7.7, 22 °C; concentration(ADP) 0.002 M, concentration(Phosphoenolpyruvate) 0.005 M, Ki(Phosphate) 0.012 M
Cupriavidus necator: pyruvate kinase (EC 2.7.1.40).
  ADP + Phosphoenolpyruvate => Pyruvate + ATP; rate law Hill Cooperativity; pH 7.4, 30 °C; concentration(Phosphoenolpyruvate) 0.00024 M, concentration(unknown compound) 0.0035 mg/ml, concentration(ADP) 0.0007 M, S_half(AMP) 0.000166 M, Hill coefficient(AMP) 1.3, concentration(Phosphate) 0.009 M
  ADP + Phosphoenolpyruvate => ATP + Pyruvate; rate law Hill Cooperativity; pH 7.4, 30 °C; S_half(Ribose 5-phosphate) 0.000446 M, concentration(Phosphoenolpyruvate) 0.00024 M, Hill coefficient(Ribose 5-phosphate) 1.52, concentration(Phosphate) 0.009 M, concentration(unknown compound) 0.0035 mg/ml, concentration(ADP) 0.0007 M
  ADP + Phosphoenolpyruvate => Pyruvate + ATP; rate law Hill Cooperativity; pH 7.4, 30 °C; concentration(ADP) 0.0007 M, Hill coefficient(Glucose 6-phosphate) 1.44, S_half(Glucose 6-phosphate) 0.0032 M, concentration(Phosphoenolpyruvate) 0.00024 M, concentration(Phosphate) 0.009 M, concentration(unknown compound) 0.0035 mg/ml
  Phosphoenolpyruvate + ADP => Pyruvate + ATP; rate law Hill Cooperativity; pH 7.4, 30 °C; concentration(unknown compound) 0.0035 mg/ml, S_half(Phosphoenolpyruvate) 0.00012 M, concentration(ADP) 0.0007 M, concentration(Phosphoenolpyruvate) 0 to 0.0016 M, Hill coefficient(Phosphoenolpyruvate) 0.96
  Phosphoenolpyruvate + ADP => Pyruvate + ATP; rate law Hill Cooperativity; pH 7.4, 30 °C; S_half(Phosphate) 0.00162 M, concentration(Phosphoenolpyruvate) 8e-05 M, concentration(unknown compound) 0.0035 mg/ml, Hill coefficient(Phosphate) 2.1, concentration(ADP) 0.0007 M
  ADP + Phosphoenolpyruvate => ATP + Pyruvate; rate law Hill Cooperativity; pH 7.4, 30 °C; concentration(ADP) 0.0007 M, Hill coefficient(Phosphate) 2.6, concentration(unknown compound) 0.0035 mg/ml, concentration(Phosphoenolpyruvate) 0.00024 M, S_half(Phosphate) 0.00366 M
  ADP + Phosphoenolpyruvate => ATP + Pyruvate; rate law Hyperbolic; pH 7.4, 30 °C; concentration(Phosphoenolpyruvate) 8e-05 M, concentration(ADP) 0.0007 M, concentration(unknown compound) 0.0035 mg/ml, Km(ATP) 0.0029 M
  ADP + Phosphoenolpyruvate => Pyruvate + ATP; rate law Hyperbolic; pH 7.4, 30 °C; concentration(unknown compound) 0.0035 mg/ml, concentration(Phosphoenolpyruvate) 0.00024 M, Km(ATP) 0.0042 M, concentration(ADP) 0.0007 M
  Phosphoenolpyruvate + ADP => ATP + Pyruvate; rate law Competitive product inhibition; pH 7.4, 30 °C; concentration(unknown compound) 0.0035 mg/ml, Ki(ATP) 0.0016 M, concentration(Phosphoenolpyruvate) 0 to 0.0016 M, concentration(ADP) 0.0007 M, concentration(ATP) 0 to 0.008 M
  Phosphoenolpyruvate + ADP => ATP + Pyruvate; rate law Hyperbolic; pH 7.4, 30 °C; concentration(Mg2+) 0 to 0.01 M, concentration(ADP) 0.0007 M, concentration(Phosphoenolpyruvate) 0.0016 M, concentration(unknown compound) 0.0035 mg/ml, Km(Mg2+) 0.00085 M
  Phosphoenolpyruvate + ADP => Pyruvate + ATP; rate law Hill Cooperativity; pH 7.4, 30 °C; concentration(ADP) 0.0007 M, S_half(Phosphoenolpyruvate) 0.00067 M, Hill coefficient(Phosphoenolpyruvate) 2.75, concentration(Phosphate) 0.009 M, concentration(Phosphoenolpyruvate) 0 to 0.0016 M, concentration(unknown compound) 0.0035 mg/ml

Reaction: Pyruvate + ATP <-> Phosphoenolpyruvate + ADP (SABIO-RK)